Possible Homo sapiens genes, matched automatically to the figure's text: CAT, LPL, LCAT, FAS
Possible Mus musculus genes, matched automatically to the figure's text: Cat, Lpl, Lcat, Fas, Acc, fa

Caption: A schematic overview of the main mechanisms of LJP against atherosclerosis, obesity, and diabetes. LJP inhibits atherothrombosis by interrupting oxidative stress-related lipid peroxidation, the PI3K/Akt signaling pathway, inflammatory and macrophage-related cytokines, and the proliferation and migration of VSMC. LPJ exhibits the anti-obesity effect through the upregulation of P-AMPK. Subsequently, it inhibits ACC, SREBP-1c, and TNF-α, which results in decreased FA synthesis. LJP has the potential to play a role as the antidiabetic agent through the inhibition of the mobilization of FFA, PKC, oxidative stress, and α-glucosidases. LJP may increase glucose uptake and responsiveness to insulin in the muscle and recover the pancreatic islet cell secreting function, resulting in the regulation of blood sugar level and insulin resistance. ACC1: acetyl-CoA carboxylase; CAT: catalase; FFA: free fatty acids; IL: interleukin; LCAT: lecithin cholesterol acyltransferase; LJP: Laminaria japonica; LOX-1: lectin-like oxidized low-density lipoprotein receptor-1; LPL: lipoprotein lipase; PI3K/Akt: phosphoinositide 3-kinase/protein kinase B; PKC: protein kinase C; ROS: reactive oxygen species; SOD: superoxide dismutase; TNF-α: tumor necrosis factor-α.
Paper: The Effect of Laminaria japonica on Metabolic Syndrome: A Systematic Review of Its Efficacy and Mechanism of Action. In-Seon Lee, et al. Nutrients. 2022 Aug;14(15):3046. PMC9370431, F5
Pathway figure: Effect of Laminaria japonica on Metabolic Syndrome: A Systematic Review of Its Efficacy and Mechanism of Action
